ROCK1: innate immunity interactions
Curated in InnateDB. Organism: Homo sapiens.

- Complex of 3 interactors (physical association). anti bait coimmunoprecipitation, epithelial cell, breast adenocarcinoma cell line, PMID 15090545
- Complex of 4 interactors (physical association). anti bait coimmunoprecipitation, epithelial cell, breast adenocarcinoma cell line, PMID 15090545